Caption: The metabolic pathway networks of potential biomarkers (PBs) in response to the toxicity-attenuation effects of HuangQi Injections on cisplatin-exposed rats. The identified PBs are labeled in blue (up-regulated in Group CDDP) and red (down-regulated in Group CDDP), respectively.
Paper: Urinary metabolomics reveals the therapeutic effect of HuangQi Injections in cisplatin-induced nephrotoxic rats. Chang-Yin Li, et al. Sci Rep. 2017;7:3619. PMC5472607, F7
Pathway figure: The metabolic pathway networks of potential biomarkers (PBs) in response to the toxicity-attenuation effects of HuangQi Injections on cisplatin-exposed rats
